MTZ-resistance-related metabolic pathways in T
Identification of Trichomonas vaginalis 5-Nitroimidazole Resistance Targets. Keonte J. Graves, et al. Pathogens. 2023 May;12(5). PMC10223654, F4

MTZ-resistance-related metabolic pathways in T. vaginalis. Resistance-related DEGs and their corresponding pathways connected to 5-nitroimidazole activation. Main energy production pathway—Pyruvate-dependent (Red), Malate-dependent (Blue); alternative energy production pathways (Light Green); oxygen-scavenging (antioxidant/redox) pathway (Gold); detoxification pathway (Purple); activation of MTZ through reduction (electron donation) resulting in formation of nitro radical anion and subsequent DNA damage. Highlighted boxes/words—proteins/enzymes with known dysregulated expression. Abbreviations: DEGs = differentially expressed genes

Text mining of the figure suggests these Homo sapiens genes: LDHA, LDHB, LDHC, ATP8A2, AVP, ADH1A, ADH1B, ADH1C, ADH4, ADH5, ADH6, ADH7, ADHFE1, DECR1, TWIST1, PDC, PNKD, FOXG1, FOXH1, FOXM1, FOXQ1, FOXS1, FOXA1, FOXA2, FOXA3, FOXB1, FOXB2, FOXC1, FOXC2, FOXD1, FOXD2, FOXD3, FOXD4, FOXE1, FOXE3, FOXF1, FOXF2, FOXI1, FOXI2, FOXI3, FOXJ1, FOXJ2, FOXJ3, FOXK1, FOXK2, FOXL1, FOXL2, FOXN1, FOXN2, FOXN3, FOXN4, FOXO1, FOXO3, FOXO4, FOXO6, FOXP1, FOXP2, FOXP3, FOXP4, FOXR1, FOXR2, FOXD4L1, FOXD4L3, FOXD4L4, FOXD4L5, FOXD4L6, FDX1, UBR5, TXN, VAC14, NTSR1, CCNG1, CCNG2, SOD1, SOD2, SOD3, MDH2, IK, DYRK3
